Class: enzyme

Ligands:
compound 37 [PMID: 24418773] (inhibitor, inhibition; pKi 7.4; human; PMID 24418773)

Target: protein C, inactivator of coagulation factors Va and VIIIa
Family: S1: Chymotrypsin
Genes: human PROC; mouse Proc; rat Proc